# Oxabetrinil
KEGG compound C18878

## Properties
* Formula: C12H12N2O3
* Exact mass: 232.0848
* Mol weight: 232.2353

## Classification
* Pesticides > Pesticides > Herbicides > Others

## Cross-references
* CAS: 74782-23-3
* PubChem: 124489550
* ChEBI: 82027
